Pathway figure: GAS6 signaling tempers Th17 development in patients with multiple sclerosis and helminth infection
Paper: GAS6 signaling tempers Th17 development in patients with multiple sclerosis and helminth infection. Juan M. Ortiz Wilczyñski, et al. PLoS Pathog. 2020 Dec;16(12):e1009176. PMC7785232, F6
Automatic matches of the figure's words to Homo sapiens gene names (unchecked): MERTK, GAS6, IFNG, CD44, CD1C, CD4, CD40, CD80, CD86
Automatic matches of the figure's words to Mus musculus gene names (unchecked): Mertk, Gas6, Ifng, Cd44, Cd4, Cd40, Cd80, Cd86

Caption: The host type 2 immune response is elicited to clear parasitic helminth infections; however, the co-evolution of these parasites has promoted a variety of mechanisms to oppose and redirect immune responses by manipulating immune cell programming and function. Integrating our results with the current knowledge, we propose that gastrointestinal (1) helminths infections can enhance the regulatory axis of TAM receptors (TYRO3, AXL, and MERTK) in peripheral blood (2) CD11bhigh and CD1chigh cells, and their ligand GAS6 in CD4+ T cells of patients with MS. This negative regulatory pathway could be essential for dampening co-stimulatory signals (CD40, CD80, and CD86) of antigen-presenting cells and controlling the pathological Th17 (pTh17) response at secondary lymphoid organs (3). The active chronic infection resets T helper response toward Th2/regulatory signals, limiting pathological Th17 (pTh17) effector response. This reprogramming of CD4+ T cells and GAS6 signaling under a helminth-induced type 2 environment could be essential for maintaining the balance between CD4+ IL-10+ and Th17 cells and reducing inflammatory IL-17 and IFNγ signals in the central nervous system (4). In summary, GAS6 tempers not only the innate immune response but also regulates Th17 development in an autocrine/paracrine manner.
